DNASE2: pathway-derived functional interactions
Reactome functional interaction network. Organism: Homo sapiens.

- DNASE2 is acted on by [expression control] SP3.